Organism: Bos taurus
Type: enzyme
General function: Involved in muscarinic acetylcholine receptor activity
Specific function: The muscarinic acetylcholine receptor mediates various cellular responses, including inhibition of adenylate cyclase, breakdown of phosphoinositides and modulation of potassium channels through the action of G proteins. Primary transducing effect is Pi turnover.

Associated metabolites:
Adenosine monophosphate; Potassium

Pathways:
G-Protein Signaling Through Tubby Proteins (SMP0120943); Gastric Acid Production (SMP0119381)

Protein: Muscarinic acetylcholine receptor M3 (gene CHRM3, UniProt P41984, BMDBP01820)